Cyclophosphamide
KEGG drug group DG00675

Class:
  Antineoplastic
  DG01677  Alkylating agent
  DG01678  Nitrogen mustard analog
  DG01720  Isophosphoramide mustard analog
  Metabolizing enzyme substrate
  DG01638  CYP2A6 substrate
  DG02919  CYP2B6 substrate
  DG02918  CYP2C8 substrate
  DG01642  CYP2C9 substrate
  DG01633  CYP3A/CYP3A4 substrate
  DG02913  CYP3A4 substrate

Members:
  D07760  Cyclophosphamide (INN)
  D00287  Cyclophosphamide (USP); Cyclophosphamide hydrate (JP19)  <JP/US>

Comment:
  ATC code: L01AA01
